Reaction: H2O + Methoxysuccinyl-Ala-Ala-Pro-Val-7-(4-methyl)coumarylamide <-> Methoxysuccinyl-Ala-Ala-Pro-Val + 7-Amino-4-methylcoumarin (SABIO-RK)

Homo sapiens: leukocyte elastase (EC 3.4.21.37), ELANE (P08246).
  Methoxysuccinyl-Ala-Ala-Pro-Val-7-(4-methyl)coumarylamide + H2O => Methoxysuccinyl-Ala-Ala-Pro-Val + 7-Amino-4-methylcoumarin; tissue polymorphonuclear leukocyte; rate law Michaelis-Menten; pH 7, 25 °C; concentration(unknown compound) 1.5e-08 M, kcat 7.9 ± 0.7 s^-1, kcat/Km(Methoxysuccinyl-Ala-Ala-Pro-Val-7-(4-methyl)coumarylamide) 1.52e+04 ± 3500 M^-1 s^-1, concentration(Methoxysuccinyl-Ala-Ala-Pro-Val-7-(4-methyl)coumarylamide) 0.0001 to 0.003 M, Km(Methoxysuccinyl-Ala-Ala-Pro-Val-7-(4-methyl)coumarylamide) 0.00052 ± 0.00011 M
Homo sapiens: myeloblastin (EC 3.4.21.76), PRTN3 (P24158).
  H2O + Methoxysuccinyl-Ala-Ala-Pro-Val-7-(4-methyl)coumarylamide => Methoxysuccinyl-Ala-Ala-Pro-Val + 7-Amino-4-methylcoumarin; tissue polymorphonuclear leukocyte; rate law Michaelis-Menten; pH 7, 25 °C; concentration(Methoxysuccinyl-Ala-Ala-Pro-Val-7-(4-methyl)coumarylamide) 0.0001 to 0.003 M, kcat 0.12 ± 0.02 s^-1, concentration(unknown compound) 5e-08 M, Km(Methoxysuccinyl-Ala-Ala-Pro-Val-7-(4-methyl)coumarylamide) 0.00054 ± 0.00016 M, kcat/Km(Methoxysuccinyl-Ala-Ala-Pro-Val-7-(4-methyl)coumarylamide) 222 ± 75 M^-1 s^-1